coenzyme F420 hydrogenase subunit gamma
KEGG ortholog K00443
Symbol: frhG
EC: 1.12.98.1

## Reactions catalysed
- Coenzyme F420 + Hydrogen <=> Reduced coenzyme F420 (R03025)

## Pathways
- Methane metabolism (map00680)
- Metabolic pathways (map01100)
- Microbial metabolism in diverse environments (map01120)

## Functional classification
- Enzymes > 1. Oxidoreductases > 1.12  Acting on hydrogen as donor > 1.12.98  With other, known, physiological acceptors > 1.12.98.1  coenzyme F420 hydrogenase

## Cross-references
- COG: COG1941
- GO: 0050454

## References
- Alex LA et al. Cloning, sequence determination, and expression of the genes encoding the subunits of the nickel-containing 8-hydroxy-5-deazaflavin reducing hydrogenase from Methanobacterium thermoautotrophicum delta H. Biochemistry 29:7237-44 (1990) PMID:2207102
